isosalipurposide
Homo sapiens, Comparative Toxicogenomics Database, MeSH C027321

Isosalipurposide results in increased expression of protein:
- HMOX1 (PMID 26028482)

Isosalipurposide affects the localization of protein:
- NFE2L2 (PMID 26028482)

Interactions in context:
- MAPK1 protein affects the reaction [isosalipurposide affects the localization of NFE2L2 protein] (PMID 26028482)
- MAPK3 protein affects the reaction [isosalipurposide affects the localization of NFE2L2 protein] (PMID 26028482)

Effects on cell and tissue processes:
- isosalipurposide inhibits the reaction [Rotenone results in increased apoptotic process], in Hep G2 Cells (PMID 26028482)
- isosalipurposide inhibits the reaction [tert-Butylhydroperoxide results in increased apoptotic process], in Hep G2 Cells (PMID 26028482)
- isosalipurposide inhibits the reaction [Rotenone results in increased autophagy of mitochondrion], in Hep G2 Cells (PMID 26028482)
- isosalipurposide inhibits the reaction [tert-Butylhydroperoxide results in decreased glutathione biosynthetic process], in Hep G2 Cells (PMID 26028482)
- isosalipurposide results in increased glutathione biosynthetic process, in Hep G2 Cells (PMID 26028482)
- isosalipurposide inhibits the reaction [tert-Butylhydroperoxide results in increased reactive oxygen species metabolic process], in Hep G2 Cells (PMID 26028482)
